Complex: SAR1-SCAP-Sec23a-SEC24C complex
Organism: Mammalia
Source: CORUM 5.0

Subunits:
1. SAR1B
2. SCAP
3. SEC24C
4. Sec23a